Pathway figure: Major function of RECK: (A) RECK is a metal protease negative regulatory factor: (a) RECK binds to MT1-MMP and binds it to the GEEC-CLIC endocytic pathway for degradation
Paper: RECK as a Potential Crucial Molecule for the Targeted Treatment of Sepsis. Yuting Qin, et al. J Inflamm Res. 2025;18(NA). PMC11809362, F3
Candidate Homo sapiens genes, from OCR of the figure and alias matching: RECK, MMP2, WNT7A, CTNNB1, ADAM10, ADAM17, JAK2

Caption: The major function of RECK: (A) RECK is a metal protease negative regulatory factor: (a) RECK binds to MT1-MMP and binds it to the GEEC-CLIC endocytic pathway for degradation. (b and c) MT1-MMP1 can cleave matrix metalloproteinases such as MMP2 and MMP9 and release its mature form. RECK can negatively regulate the release of MMP2 and MMP9 by inhibiting MT1-MMP and can make MMP2 and MMP9 inactive by directly binding to them. (d) RECK negatively regulates its downstream effects by inhibiting the activity or expression of MMPs and ADAMs. (e) RECK can negatively regulate the release of MMP2 and MMP9 by inhibiting MT1-MMP and can make MMP2 and MMP9 inactive by directly binding to them. (B) RECK is a specific raise factor of WNT7 protein: (a) In the presence of Gpr124, RECK potentiates WNT7/β-catenin signaling. (b) In the absence of Gpr124, RECK scavenges WNT7 away from Fz5/Lrp5/6 complexes. (C) RECK is involved in both the lL-6 signaling pathway and the Trans signaling pathway: (a) RECK can competitively bind the IL-6 receptor and gp130, forming the IL-6 receptor complex, and can block the IL-6 signaling pathway. (b) RECK can inhibit ADAM10 cleavage and release soluble IL-6R so that harmful IL-6 trans signal path. Created in BioRender. Qin, Y (2024) https://BioRender.com/p82z625
